EC 1.3.3.4: protoporphyrinogen oxidase (BRENDA) (part 5 of 11)
Ki in Nicotiana tabacum: 0.00297 mM for 1-[2-(butylthio)-6-chlorobenzothiazol-5-yl]-3-methyl-4-difluoromethyl-1H-1,2,4-triazol-5(4H)-one (pH 7.5, 22°C, recombinant enzyme) [Yang 2013a]; 0.00313 mM for 1-[2-(allylthio)-6-chlorobenzothiazol-5-yl]-3-methyl-4-difluoromethyl-1H-1,2,4-triazol-5(4H)-one (pH 7.5, 22°C, recombinant enzyme) [Yang 2013a]; 0.00339 mM for ethyl 1-[6-chloro-5-[4-difluoromethyl-3-methyl-5-oxo-4,5-dihydro-1,2,4-triazol-1-yl] benzothiazol-2-ylthio]propanoate (pH 7.5, 22°C, recombinant enzyme) [Yang 2013a]; 0.00673 mM for 2-[6-chloro-5-(4-difluoromethyl-3-methyl-5-oxo-4,5-dihydro-1,2,4-triazol-1-yl)benzothiazol-2-ylthio]propanoic acid (pH 7.5, 22°C, recombinant enzyme) [Yang 2013a]; 0.008 mM for ethyl 1-[6-bromo-5-[4-difluoromethyl-3-methyl-5-oxo-4,5-dihydro-1,2,4-triazol-1-yl] benzothiazol-2-ylthio]acetate (pH 7.5, 22°C, recombinant enzyme) [Yang 2013a]; 0.01026 mM for 2-[6-chloro-5-(4-difluoromethyl-3-methyl-5-oxo-4,5-dihydro-1,2,4-triazol-1-yl)benzothiazol-2-ylthio]acetic acid (pH 7.5, 22°C, recombinant enzyme) [Yang 2013a]; 0.01278 mM for 1-[2-(allylthio)-6-bromobenzothiazol-5-yl]-3-methyl-4-difluoromethyl-1H-1,2,4-triazol-5(4H)-one (pH 7.5, 22°C, recombinant enzyme) [Yang 2013a]; 0.01386 mM for 1-[6-chloro-2-(methylthio)benzothiazol-5-yl]-3-methyl-4-difluoromethyl-1H-1,2,4-triazol-5(4H)-one (pH 7.5, 22°C, recombinant enzyme) [Yang 2013a]; 0.01518 mM for methyl 1-[6-chloro-5-[4-difluoromethyl-3-methyl-5-oxo-4,5-dihydro-1,2,4-triazol-1-yl] benzothiazol-2-ylthio]acetate (pH 7.5, 22°C, recombinant enzyme) [Yang 2013a]; 0.01779 mM for 3-[6-chloro-5-[4-difluoromethyl-3-methyl-5-oxo-4,5-dihydro-1,2,4-triazol-1-yl]benzothiazol-2-ylthio]propanoic acid (pH 7.5, 22°C, recombinant enzyme) [Yang 2013a]; 0.0000072 mM for ethyl 2-([6-fluoro-5-[3-methyl-2,6-dioxo-4-(trifluoromethyl)-3,6-dihydropyrimidin-1(2H)-yl]-1,3-benzothiazol-2-yl]sulfanyl)-2-methylpropanoate (pH 7.5, 22°C) [Zuo 2016]; 0.0000073 mM for ethyl 3-([6-fluoro-5-[3-methyl-2,6-dioxo-4-(trifluoromethyl)-3,6-dihydropyrimidin-1(2H)-yl]-1,3-benzothiazol-2-yl]sulfanyl)propanoate (pH 7.5, 22°C) [Zuo 2016]; 0.000009 mM for ethyl ([6-fluoro-5-[3-methyl-2,6-dioxo-4-(trifluoromethyl)-3,6-dihydropyrimidin-1(2H)-yl]-1,3-benzothiazol-2-yl]sulfanyl)acetate (pH 7.5, 22°C) [Zuo 2016]; 0.00001 mM for saflufenacil (pH 7.5, 22°C) [Zuo 2016]; 0.000011 mM for 3-[6-fluoro-2-[(3-methyl-2-oxobutyl)sulfanyl]-1,3-benzothiazol-5-yl]-1-methyl-6-(trifluoromethyl)pyrimidine-2,4(1H,3H)-dione (pH 7.5, 22°C) [Zuo 2016]; 0.000012 mM for 3-[6-fluoro-2-[(2-oxopentyl)sulfanyl]-1,3-benzothiazol-5-yl]-1-methyl-6-(trifluoromethyl)pyrimidine-2,4(1H,3H)-dione (pH 7.5, 22°C) [Zuo 2016]
Ki in Nicotiana tabacum: 0.000013 mM for ethyl 4-([6-fluoro-5-[3-methyl-2,6-dioxo-4-(trifluoromethyl)-3,6-dihydropyrimidin-1(2H)-yl]-1,3-benzothiazol-2-yl]sulfanyl)butanoate (pH 7.5, 22°C) [Zuo 2016]; 0.000014 mM for 3-[6-fluoro-2-[(prop-2-en-1-yl)sulfanyl]-1,3-benzothiazol-5-yl]-1-methyl-6-(trifluoromethyl)pyrimidine-2,4(1H,3H)-dione (pH 7.5, 22°C) [Zuo 2016]; 0.000014 mM for ethyl 2-([6-fluoro-5-[3-methyl-2,6-dioxo-4-(trifluoromethyl)-3,6-dihydropyrimidin-1(2H)-yl]-1,3-benzothiazol-2-yl]sulfanyl)propanoate (pH 7.5, 22°C) [Zuo 2016]; 0.000016 mM for methyl 2-([6-fluoro-5-[3-methyl-2,6-dioxo-4-(trifluoromethyl)-3,6-dihydropyrimidin-1(2H)-yl]-1,3-benzothiazol-2-yl]sulfanyl)propanoate (pH 7.5, 22°C) [Zuo 2016]; 0.000019 mM for 3-[6-fluoro-2-[(prop-2-yn-1-yl)sulfanyl]-1,3-benzothiazol-5-yl]-1-methyl-6-(trifluoromethyl)pyrimidine-2,4(1H,3H)-dione (pH 7.5, 22°C) [Zuo 2016]; 0.00003 mM for sulfentrazone (pH 7.5, 22°C) [Zuo 2016]; 0.000032 mM for methyl ([6-fluoro-5-[3-methyl-2,6-dioxo-4-(trifluoromethyl)-3,6-dihydropyrimidin-1(2H)-yl]-1,3-benzothiazol-2-yl]sulfanyl)acetate (pH 7.5, 22°C) [Zuo 2016]; 0.000036 mM for S-[6-fluoro-5-[3-methyl-2,6-dioxo-4-(trifluoromethyl)-3,6-dihydropyrimidin-1(2H)-yl]-1,3-benzothiazol-2-yl] O-methyl carbonothioate (pH 7.5, 22°C) [Zuo 2016]; 0.000065 mM for O-ethyl S-[6-fluoro-5-[3-methyl-2,6-dioxo-4-(trifluoromethyl)-3,6-dihydropyrimidin-1(2H)-yl]-1,3-benzothiazol-2-yl] carbonothioate (pH 7.5, 22°C) [Zuo 2016]; 0.00012 mM for ethyl 3-([6-chloro-5-[3-methyl-2,6-dioxo-4-(trifluoromethyl)-3,6-dihydropyrimidin-1(2H)-yl]-1,3-benzothiazol-2-yl]sulfanyl)propanoate (pH 7.5, 22°C) [Zuo 2016]; 0.00021 mM for ethyl 4-([6-chloro-5-[3-methyl-2,6-dioxo-4-(trifluoromethyl)-3,6-dihydropyrimidin-1(2H)-yl]-1,3-benzothiazol-2-yl]sulfanyl)butanoate (pH 7.5, 22°C) [Zuo 2016]; 0.00045 mM for ethyl ([6-chloro-5-[3-methyl-2,6-dioxo-4-(trifluoromethyl)-3,6-dihydropyrimidin-1(2H)-yl]-1,3-benzothiazol-2-yl]sulfanyl)acetate (pH 7.5, 22°C) [Zuo 2016]; 0.00046 mM for 3-[6-chloro-2-[(3-methyl-2-oxobutyl)sulfanyl]-1,3-benzothiazol-5-yl]-1-methyl-6-(trifluoromethyl)pyrimidine-2,4(1H,3H)-dione (pH 7.5, 22°C) [Zuo 2016]; 0.00109 mM for 3-[6-chloro-2-[(2-oxopentyl)sulfanyl]-1,3-benzothiazol-5-yl]-1-methyl-6-(trifluoromethyl)pyrimidine-2,4(1H,3H)-dione (pH 7.5, 22°C) [Zuo 2016]; 0.00139 mM for ethyl 2-([6-chloro-5-[3-methyl-2,6-dioxo-4-(trifluoromethyl)-3,6-dihydropyrimidin-1(2H)-yl]-1,3-benzothiazol-2-yl]sulfanyl)propanoate (pH 7.5, 22°C) [Zuo 2016]; 0.00169 mM for ethyl 2-([6-bromo-5-[3-methyl-2,6-dioxo-4-(trifluoromethyl)-3,6-dihydropyrimidin-1(2H)-yl]-1,3-benzothiazol-2-yl]sulfanyl)-2-methylpropanoate (pH 7.5, 22°C) [Zuo 2016]
Ki in Nicotiana tabacum: 0.00217 mM for ethyl 3-([6-bromo-5-[3-methyl-2,6-dioxo-4-(trifluoromethyl)-3,6-dihydropyrimidin-1(2H)-yl]-1,3-benzothiazol-2-yl]sulfanyl)propanoate (pH 7.5, 22°C) [Zuo 2016]; 0.00225 mM for ethyl 2-([6-bromo-5-[3-methyl-2,6-dioxo-4-(trifluoromethyl)-3,6-dihydropyrimidin-1(2H)-yl]-1,3-benzothiazol-2-yl]sulfanyl)propanoate (pH 7.5, 22°C) [Zuo 2016]; 0.00294 mM for ethyl 4-([6-bromo-5-[3-methyl-2,6-dioxo-4-(trifluoromethyl)-3,6-dihydropyrimidin-1(2H)-yl]-1,3-benzothiazol-2-yl]sulfanyl)butanoate (pH 7.5, 22°C) [Zuo 2016]; 0.00476 mM for S-[6-chloro-5-[3-methyl-2,6-dioxo-4-(trifluoromethyl)-3,6-dihydropyrimidin-1(2H)-yl]-1,3-benzothiazol-2-yl] O-methyl carbonothioate (pH 7.5, 22°C) [Zuo 2016]; 0.00484 mM for ethyl ([6-bromo-5-[3-methyl-2,6-dioxo-4-(trifluoromethyl)-3,6-dihydropyrimidin-1(2H)-yl]-1,3-benzothiazol-2-yl]sulfanyl)acetate (pH 7.5, 22°C) [Zuo 2016]; 0.00485 mM for methyl ([6-chloro-5-[3-methyl-2,6-dioxo-4-(trifluoromethyl)-3,6-dihydropyrimidin-1(2H)-yl]-1,3-benzothiazol-2-yl]sulfanyl)acetate (pH 7.5, 22°C) [Zuo 2016]; 0.00488 mM for 3-[6-chloro-2-[(prop-2-yn-1-yl)sulfanyl]-1,3-benzothiazol-5-yl]-1-methyl-6-(trifluoromethyl)pyrimidine-2,4(1H,3H)-dione (pH 7.5, 22°C) [Zuo 2016]; 0.00532 mM for ethyl 2-([6-chloro-5-[3-methyl-2,6-dioxo-4-(trifluoromethyl)-3,6-dihydropyrimidin-1(2H)-yl]-1,3-benzothiazol-2-yl]sulfanyl)-2-methylpropanoate (pH 7.5, 22°C) [Zuo 2016]; 0.00704 mM for S-[6-chloro-5-[3-methyl-2,6-dioxo-4-(trifluoromethyl)-3,6-dihydropyrimidin-1(2H)-yl]-1,3-benzothiazol-2-yl] O-ethyl carbonothioate (pH 7.5, 22°C) [Zuo 2016]; 0.00864 mM for methyl 2-([6-chloro-5-[3-methyl-2,6-dioxo-4-(trifluoromethyl)-3,6-dihydropyrimidin-1(2H)-yl]-1,3-benzothiazol-2-yl]sulfanyl)propanoate (pH 7.5, 22°C) [Zuo 2016]; 0.01129 mM for 3-[6-bromo-2-[(3-methyl-2-oxobutyl)sulfanyl]-1,3-benzothiazol-5-yl]-1-methyl-6-(trifluoromethyl)pyrimidine-2,4(1H,3H)-dione (pH 7.5, 22°C) [Zuo 2016]; 0.01723 mM for methyl 2-([6-bromo-5-[3-methyl-2,6-dioxo-4-(trifluoromethyl)-3,6-dihydropyrimidin-1(2H)-yl]-1,3-benzothiazol-2-yl]sulfanyl)propanoate (pH 7.5, 22°C) [Zuo 2016]; 0.06632 mM for 3-[6-bromo-2-[(2-oxopentyl)sulfanyl]-1,3-benzothiazol-5-yl]-1-methyl-6-(trifluoromethyl)pyrimidine-2,4(1H,3H)-dione (pH 7.5, 22°C) [Zuo 2016]; 0.08112 mM for S-[6-bromo-5-[3-methyl-2,6-dioxo-4-(trifluoromethyl)-3,6-dihydropyrimidin-1(2H)-yl]-1,3-benzothiazol-2-yl] O-ethyl carbonothioate (pH 7.5, 22°C) [Zuo 2016]; 0.09854 mM for methyl ([6-bromo-5-[3-methyl-2,6-dioxo-4-(trifluoromethyl)-3,6-dihydropyrimidin-1(2H)-yl]-1,3-benzothiazol-2-yl]sulfanyl)acetate (pH 7.5, 22°C) [Zuo 2016]
Ki in Nicotiana tabacum: 0.1301 mM for 3-[6-bromo-2-[(prop-2-yn-1-yl)sulfanyl]-1,3-benzothiazol-5-yl]-1-methyl-6-(trifluoromethyl)pyrimidine-2,4(1H,3H)-dione (pH 7.5, 22°C) [Zuo 2016]; 0.000004 mM for 1-(tert-butoxy)-1-oxopropan-2-yl 2-chloro-4-fluoro-5-(4-oxo-5,6,7,8-tetrahydroquinazolin-3(4H)-yl)benzoate (pH and temperature not specified in the publication) [Liang 2021]; 0.000005 mM for 2-(tert-butoxy)-2-oxoethyl 2-chloro-4-fluoro-5-(4-oxo-5,6,7,8-tetrahydroquinazolin-3(4H)-yl)benzoate (pH and temperature not specified in the publication) [Liang 2021]; 0.000005 mM for ethyl ((2-chloro-4-fluoro-5-(4-oxo-5,6,7,8-tetrahydroquinazolin-3(4H)-yl)phenyl)sulfonyl)alaninate (pH and temperature not specified in the publication) [Liang 2021]; 0.000006 mM for 1-ethoxy-1-oxopropan-2-yl 2-chloro-4-fluoro-5-(4-oxo-5,6,7,8-tetrahydroquinazolin-3(4H)-yl)benzoate (pH and temperature not specified in the publication) [Liang 2021]; 0.000006 mM for ethyl ((2-chloro-4-fluoro-5-(4-oxo-5,6,7,8-tetrahydroquinazolin-3(4H)-yl)phenyl)sulfonyl)glycinate (pH and temperature not specified in the publication) [Liang 2021]; 0.000007 mM for butyl 2-chloro-4-fluoro-5-(4-oxo-5,6,7,8-tetrahydroquinazolin-3(4H)-yl)benzoate (pH and temperature not specified in the publication) [Liang 2021]; 0.000008 mM for propyl 2-chloro-4-fluoro-5-(4-oxo-5,6,7,8-tetrahydroquinazolin-3(4H)-yl)benzoate (pH and temperature not specified in the publication) [Liang 2021]; 0.000009 mM for ethyl 2-chloro-4-fluoro-5-(4-oxo-5,6,7,8-tetrahydroquinazolin-3(4H)-yl)benzoate (pH and temperature not specified in the publication) [Liang 2021]; 0.00001 mM for 2-(allyloxy)-2-oxoethyl 2-chloro-4-fluoro-5-(4-oxo-5,6,7,8-tetrahydroquinazolin-3(4H)-yl)benzoate (pH and temperature not specified in the publication) [Liang 2021]; 0.00001 mM for methyl ((2-chloro-4-fluoro-5-(4-oxo-5,6,7,8-tetrahydroquinazolin-3(4H)-yl)phenyl)sulfonyl)glycinate (pH and temperature not specified in the publication) [Liang 2021]; 0.000011 mM for 1-(allyloxy)-1-oxopropan-2-yl 2-chloro-4-fluoro-5-(4-oxo-5,6,7,8-tetrahydroquinazolin-3(4H)-yl)benzoate (pH and temperature not specified in the publication) [Liang 2021]; 0.000012 mM for 1-oxo-1-(prop-2-yn-1-yloxy)propan-2-yl 2-chloro-4-fluoro-5-(4-oxo-5,6,7,8-tetrahydroquinazolin-3(4H)-yl)benzoate (pH and temperature not specified in the publication) [Liang 2021]; 0.000012 mM for isopropyl 2-chloro-4-fluoro-5-(4-oxo-5,6,7,8-tetrahydroquinazolin-3(4H)-yl)benzoate (pH and temperature not specified in the publication) [Liang 2021]
Ki in Nicotiana tabacum: 0.000013 mM for 2-chloro-N-(cyanomethyl)-4-fluoro-5-(4-oxo-5,6,7,8-tetrahydroquinazolin-3(4H)-yl)benzenesulfonamide (pH and temperature not specified in the publication) [Liang 2021]; 0.000014 mM for 2-oxo-2-(prop-2-yn-1-yloxy)ethyl 2-chloro-4-fluoro-5-(4-oxo-5,6,7,8-tetrahydroquinazolin-3(4H)-yl)benzoate (pH and temperature not specified in the publication) [Liang 2021]; 0.000014 mM for prop-2-yn-1-yl 2-chloro-4-fluoro-5-(4-oxo-5,6,7,8-tetrahydroquinazolin-3(4H)-yl)benzoate (pH and temperature not specified in the publication) [Liang 2021]; 0.000014 mM for tert-butyl((2-chloro-4-fluoro-5-(4-oxo-5,6,7,8-tetrahydroquinazolin-3(4H)-yl)phenyl)sulfonyl)glycinate (pH and temperature not specified in the publication) [Liang 2021]; 0.000015 mM for benzyl 2-chloro-4-fluoro-5-(4-oxo-5,6,7,8-tetrahydroquinazolin-3(4H)-yl)benzoate (pH and temperature not specified in the publication) [Liang 2021]; 0.000015 mM for methyl 2-chloro-4-fluoro-5-(4-oxo-5,6,7,8-tetrahydroquinazolin-3(4H)-yl)benzoate (pH and temperature not specified in the publication) [Liang 2021]; 0.000019 mM for 2-ethoxy-2-oxoethyl 2-chloro-4-fluoro-5-(4-oxo-5,6,7,8-tetrahydroquinazolin-3(4H)-yl)benzoate (pH and temperature not specified in the publication) [Liang 2021]; 0.00002 mM for allyl 2-chloro-4-fluoro-5-(4-oxo-5,6,7,8-tetrahydroquinazolin-3(4H)-yl)benzoate (pH and temperature not specified in the publication) [Liang 2021]; 0.000046 mM for flumioxazin (pH and temperature not specified in the publication) [Liang 2021]; 0.0000046 mM for ethyl 3-[2-chloro-4-fluoro-5-(1-oxo-3-thioxotetrahydro-1H-[1,2,4]triazolo[1,2-a]pyridazin-2(3H)-yl)phenyl]-5-methyl-4,5-dihydro-1,2-oxazole-5-carboxylate (at pH 7.4, temperature not specified in the publication) [Zhang 2020]; 0.0000048 mM for (3-[2-chloro-4-fluoro-5-[(Z)-(3-oxotetrahydro[1,3,4]thiadiazolo[3,4-a]pyridazin-1-ylidene)amino]phenyl]-5-methyl-4,5-dihydro-1,2-oxazol-5-yl)methyl acetate (at pH 7.4, temperature not specified in the publication) [Zhang 2020]; 0.0000076 mM for propan-2-yl 3-[2-chloro-4-fluoro-5-[(Z)-(3-oxotetrahydro-1H,3H-[1,3,4]thiadiazolo[3,4-a]pyridazin-1-ylidene)amino]phenyl]-5-methyl-4,5-dihydro-1,2-oxazole-5-carboxylate (at pH 7.4, temperature not specified in the publication) [Zhang 2020]; 0.00001 mM for (3Z)-3-[[4-chloro-2-fluoro-5-(3a,4,6,6a-tetrahydrofuro[3,4-d][1,2]oxazol-3-yl)phenyl]imino]tetrahydro[1,3,4]thiadiazolo[3,4-a]pyridazin-1-one (at pH 7.4, temperature not specified in the publication) [Zhang 2020]; 0.0000137 mM for butyl 3-[2-chloro-4-fluoro-5-[(Z)-(3-oxotetrahydro-1H,3H-[1,3,4]thiadiazolo[3,4-a]pyridazin-1-ylidene)amino]phenyl]-5-methyl-4,5-dihydro-1,2-oxazole-5-carboxylate (at pH 7.4, temperature not specified in the publication) [Zhang 2020]
Ki in Nicotiana tabacum: 0.000015 mM for 2-ethoxy-2-oxoethyl 3-[2-chloro-4-fluoro-5-[(Z)-(3-oxotetrahydro-1H,3H-[1,3,4]thiadiazolo[3,4-a]pyridazin-1-ylidene)amino]phenyl]-5-methyl-4,5-dihydro-1,2-oxazole-5-carboxylate (at pH 7.4, temperature not specified in the publication) [Zhang 2020]; 0.000015 mM for propyl 3-[2-chloro-4-fluoro-5-[(Z)-(3-oxotetrahydro-1H,3H-[1,3,4]thiadiazolo[3,4-a]pyridazin-1-ylidene)amino]phenyl]-5-methyl-4,5-dihydro-1,2-oxazole-5-carboxylate (at pH 7.4, temperature not specified in the publication) [Zhang 2020]; 0.000015 mM for fluthiacet-methyl (at pH 7.4, temperature not specified in the publication) [Zhang 2020]; 0.000016 mM for cyclopentylmethyl 3-[2-chloro-4-fluoro-5-[(Z)-(3-oxotetrahydro-1H,3H-[1,3,4]thiadiazolo[3,4-a]pyridazin-1-ylidene)amino]phenyl]-5-methyl-4,5-dihydro-1,2-oxazole-5-carboxylate (at pH 7.4, temperature not specified in the publication) [Zhang 2020]; 0.000017 mM for cyclohexylmethyl 3-[2-chloro-4-fluoro-5-[(Z)-(3-oxotetrahydro-1H,3H-[1,3,4]thiadiazolo[3,4-a]pyridazin-1-ylidene)amino]phenyl]-5-methyl-4,5-dihydro-1,2-oxazole-5-carboxylate (at pH 7.4, temperature not specified in the publication) [Zhang 2020]; 0.000018 mM for (3Z)-3-[[4-chloro-2-fluoro-5-(3a,5,6,6a-tetrahydrofuro[2,3-d][1,2]oxazol-3-yl)phenyl]imino]tetrahydro[1,3,4]thiadiazolo[3,4-a]pyridazin-1-one (at pH 7.4, temperature not specified in the publication) [Zhang 2020]; 0.000021 mM for prop-2-en-1-yl 3-[2-chloro-4-fluoro-5-[(Z)-(3-oxotetrahydro-1H,3H-[1,3,4]thiadiazolo[3,4-a]pyridazin-1-ylidene)amino]phenyl]-5-methyl-4,5-dihydro-1,2-oxazole-5-carboxylate (at pH 7.4, temperature not specified in the publication) [Zhang 2020]; 0.0000218 mM for ethyl 3-[2-chloro-4-fluoro-5-[(Z)-(3-oxotetrahydro[1,3,4]thiadiazolo[3,4-a]pyridazin-1-ylidene)amino]phenyl]-5-methyl-4,5-dihydro-1,2-oxazole-5-carboxylate (at pH 7.4, temperature not specified in the publication) [Zhang 2020]; 0.000022 mM for 2-fluoroethyl 3-[2-chloro-4-fluoro-5-[(Z)-(3-oxotetrahydro[1,3,4]thiadiazolo[3,4-a]pyridazin-1-ylidene)amino]phenyl]-5-methyl-4,5-dihydro-1,2-oxazole-5-carboxylate (at pH 7.4, temperature not specified in the publication) [Zhang 2020]; 0.000022 mM for 3-[2-chloro-4-fluoro-5-[(Z)-(3-oxotetrahydro-1H,3H-[1,3,4]thiadiazolo[3,4-a]pyridazin-1-ylidene)amino]phenyl]-5-methyl-N-([[methyl(propan-2-yl)amino]oxy]sulfinyl)-4,5-dihydro-1,2-oxazole-5-carboxamide (at pH 7.4, temperature not specified in the publication) [Zhang 2020]; 0.000023 mM for (4-bromophenyl)methyl 3-[2-chloro-4-fluoro-5-[(Z)-(3-oxotetrahydro-1H,3H-[1,3,4]thiadiazolo[3,4-a]pyridazin-1-ylidene)amino]phenyl]-5-methyl-4,5-dihydro-1,2-oxazole-5-carboxylate (at pH 7.4, temperature not specified in the publication) [Zhang 2020]
Ki in Nicotiana tabacum: 0.000023 mM for (4-chlorophenyl)methyl 3-[2-chloro-4-fluoro-5-[(Z)-(3-oxotetrahydro-1H,3H-[1,3,4]thiadiazolo[3,4-a]pyridazin-1-ylidene)amino]phenyl]-5-methyl-4,5-dihydro-1,2-oxazole-5-carboxylate (at pH 7.4, temperature not specified in the publication) [Zhang 2020]; 0.000024 mM for (4-methylphenyl)methyl 3-[2-chloro-4-fluoro-5-[(Z)-(3-oxotetrahydro-1H,3H-[1,3,4]thiadiazolo[3,4-a]pyridazin-1-ylidene)amino]phenyl]-5-methyl-4,5-dihydro-1,2-oxazole-5-carboxylate (at pH 7.4, temperature not specified in the publication) [Zhang 2020]; 0.000024 mM for 3-[2-chloro-4-fluoro-5-[(Z)-(3-oxotetrahydro-1H,3H-[1,3,4]thiadiazolo[3,4-a]pyridazin-1-ylidene)amino]phenyl]-N-ethyl-5-methyl-4,5-dihydro-1,2-oxazole-5-carboxamide (at pH 7.4, temperature not specified in the publication) [Zhang 2020]; 0.000027 mM for benzyl 3-[2-chloro-4-fluoro-5-[(Z)-(3-oxotetrahydro-1H,3H-[1,3,4]thiadiazolo[3,4-a]pyridazin-1-ylidene)amino]phenyl]-5-methyl-4,5-dihydro-1,2-oxazole-5-carboxylate (at pH 7.4, temperature not specified in the publication) [Zhang 2020]; 0.000027 mM for cyclobutylmethyl 3-[2-chloro-4-fluoro-5-[(Z)-(3-oxotetrahydro-1H,3H-[1,3,4]thiadiazolo[3,4-a]pyridazin-1-ylidene)amino]phenyl]-5-methyl-4,5-dihydro-1,2-oxazole-5-carboxylate (at pH 7.4, temperature not specified in the publication) [Zhang 2020]; 0.000028 mM for cyclopropylmethyl 3-[2-chloro-4-fluoro-5-[(Z)-(3-oxotetrahydro-1H,3H-[1,3,4]thiadiazolo[3,4-a]pyridazin-1-ylidene)amino]phenyl]-5-methyl-4,5-dihydro-1,2-oxazole-5-carboxylate (at pH 7.4, temperature not specified in the publication) [Zhang 2020]; 0.00003 mM for 1-ethoxy-1-oxopropan-2-yl 3-[2-chloro-4-fluoro-5-[(Z)-(3-oxotetrahydro-1H,3H-[1,3,4]thiadiazolo[3,4-a]pyridazin-1-ylidene)amino]phenyl]-5-methyl-4,5-dihydro-1,2-oxazole-5-carboxylate (at pH 7.4, temperature not specified in the publication) [Zhang 2020]; 0.00003 mM for 3-methylbut-2-en-1-yl 3-[2-chloro-4-fluoro-5-[(Z)-(3-oxotetrahydro-1H,3H-[1,3,4]thiadiazolo[3,4-a]pyridazin-1-ylidene)amino]phenyl]-5-methyl-4,5-dihydro-1,2-oxazole-5-carboxylate (at pH 7.4, temperature not specified in the publication) [Zhang 2020]; 0.000033 mM for methyl 3-[2-chloro-4-fluoro-5-[(Z)-(3-oxotetrahydro[1,3,4]thiadiazolo[3,4-a]pyridazin-1-ylidene)amino]phenyl]-5-methyl-4,5-dihydro-1,2-oxazole-5-carboxylate (at pH 7.4, temperature not specified in the publication) [Zhang 2020]; 0.000033 mM for prop-2-yn-1-yl 3-[2-chloro-4-fluoro-5-[(Z)-(3-oxotetrahydro[1,3,4]thiadiazolo[3,4-a]pyridazin-1-ylidene)amino]phenyl]-5-methyl-4,5-dihydro-1,2-oxazole-5-carboxylate (at pH 7.4, temperature not specified in the publication) [Zhang 2020]
Ki in Nicotiana tabacum: 0.000038 mM for (3Z)-3-[[4-chloro-2-fluoro-5-(5-propanoyl-4,5-dihydro-1,2-oxazol-3-yl)phenyl]imino]tetrahydro[1,3,4]thiadiazolo[3,4-a]pyridazin-1-one (at pH 7.4, temperature not specified in the publication) [Zhang 2020]; 0.000038 mM for (3Z)-3-[[4-chloro-5-(5-ethyl-5-methyl-4,5-dihydro-1,2-oxazol-3-yl)-2-fluorophenyl]imino]tetrahydro[1,3,4]thiadiazolo[3,4-a]pyridazin-1-one (at pH 7.4, temperature not specified in the publication) [Zhang 2020]; 0.000044 mM for 2-ethoxy-1,1-difluoro-2-oxoethyl 3-[2-chloro-4-fluoro-5-[(Z)-(3-oxotetrahydro-1H,3H-[1,3,4]thiadiazolo[3,4-a]pyridazin-1-ylidene)amino]phenyl]-5-methyl-4,5-dihydro-1,2-oxazole-5-carboxylate (at pH 7.4, temperature not specified in the publication) [Zhang 2020]; 0.000048 mM for (4-fluorophenyl)methyl 3-[2-chloro-4-fluoro-5-[(Z)-(3-oxotetrahydro-1H,3H-[1,3,4]thiadiazolo[3,4-a]pyridazin-1-ylidene)amino]phenyl]-5-methyl-4,5-dihydro-1,2-oxazole-5-carboxylate (at pH 7.4, temperature not specified in the publication) [Zhang 2020]; 0.000048 mM for N-butyl-3-[2-chloro-4-fluoro-5-[(Z)-(3-oxotetrahydro-1H,3H-[1,3,4]thiadiazolo[3,4-a]pyridazin-1-ylidene)amino]phenyl]-5-methyl-4,5-dihydro-1,2-oxazole-5-carboxamide (at pH 7.4, temperature not specified in the publication) [Zhang 2020]; 0.000058 mM for [4-(trifluoromethyl)phenyl]methyl 3-[2-chloro-4-fluoro-5-[(Z)-(3-oxotetrahydro-1H,3H-[1,3,4]thiadiazolo[3,4-a]pyridazin-1-ylidene)amino]phenyl]-5-methyl-4,5-dihydro-1,2-oxazole-5-carboxylate (at pH 7.4, temperature not specified in the publication) [Zhang 2020]; 0.00006 mM for 3-[2-chloro-4-fluoro-5-[(Z)-(3-oxotetrahydro[1,3,4]thiadiazolo[3,4-a]pyridazin-1-ylidene)amino]phenyl]-N,5-dimethyl-4,5-dihydro-1,2-oxazole-5-carboxamide (at pH 7.4, temperature not specified in the publication) [Zhang 2020]; 0.00007 mM for 3-[2-chloro-4-fluoro-5-[(Z)-(3-oxotetrahydro-1H,3H-[1,3,4]thiadiazolo[3,4-a]pyridazin-1-ylidene)amino]phenyl]-5-methyl-N-(propan-2-yl)-4,5-dihydro-1,2-oxazole-5-carboxamide (at pH 7.4, temperature not specified in the publication) [Zhang 2020]; 0.000087 mM for 3-fluoropropyl 3-[2-chloro-4-fluoro-5-[(Z)-(3-oxotetrahydro-1H,3H-[1,3,4]thiadiazolo[3,4-a]pyridazin-1-ylidene)amino]phenyl]-5-methyl-4,5-dihydro-1,2-oxazole-5-carboxylate (at pH 7.4, temperature not specified in the publication) [Zhang 2020]; 0.000088 mM for 3-[2-chloro-4-fluoro-5-[(Z)-(3-oxotetrahydro-1H,3H-[1,3,4]thiadiazolo[3,4-a]pyridazin-1-ylidene)amino]phenyl]-5-methyl-N-propyl-4,5-dihydro-1,2-oxazole-5-carboxamide (at pH 7.4, temperature not specified in the publication) [Zhang 2020]
Ki in Nicotiana tabacum: 0.0000012 mM for 2-chloroethyl 2-[[([2-chloro-4-fluoro-5-[3-methyl-2,6-dioxo-4-(trifluoromethyl)-3,6-dihydropyrimidin-1(2H)-yl]phenyl]amino)methyl]sulfanyl]propanoate (pH and temperature not specified in the publication) [Wang 2021b]; 0.0000023 mM for ethyl 2-[[([2-chloro-4-fluoro-5-[3-methyl-2,6-dioxo-4-(trifluoromethyl)-3,6-dihydropyrimidin-1(2H)-yl]phenyl]amino)methyl]sulfanyl]propanoate (pH and temperature not specified in the publication) [Wang 2021b]; 0.0000026 mM for 2-[[([2-chloro-4-fluoro-5-[3-methyl-2,6-dioxo-4-(trifluoromethyl)-3,6-dihydropyrimidin-1(2H)-yl]phenyl]amino)methyl]sulfanyl]-N-ethylpropanamide (pH and temperature not specified in the publication) [Wang 2021b]; 0.000003 mM for 2-[[([2-chloro-4-fluoro-5-[3-methyl-2,6-dioxo-4-(trifluoromethyl)-3,6-dihydropyrimidin-1(2H)-yl]phenyl]amino)methyl]sulfanyl]-N-propylacetamide (pH and temperature not specified in the publication) [Wang 2021b]; 0.0000036 mM for 2-[[([2-chloro-4-fluoro-5-[3-methyl-2,6-dioxo-4-(trifluoromethyl)-3,6-dihydropyrimidin-1(2H)-yl]phenyl]amino)methyl]sulfanyl]-N-ethylacetamide (pH and temperature not specified in the publication) [Wang 2021b]; 0.0000044 mM for 2-ethoxy-2-oxoethyl [([2-chloro-4-fluoro-5-[3-methyl-2,6-dioxo-4-(trifluoromethyl)-3,6-dihydropyrimidin-1(2H)-yl]anilino]methyl)sulfanyl]acetate (pH and temperature not specified in the publication) [Wang 2021b]; 0.0000051 mM for methyl [[([2-chloro-5-[3-methyl-2,6-dioxo-4-(trifluoromethyl)-3,6-dihydropyrimidin-1(2H)-yl]phenyl]amino)methyl]sulfanyl]acetate (pH and temperature not specified in the publication) [Wang 2021b]; 0.0000056 mM for propan-2-yl 2-[([2-chloro-4-fluoro-5-[3-methyl-2,6-dioxo-4-(trifluoromethyl)-3,6-dihydropyrimidin-1(2H)-yl]anilino]methyl)sulfanyl]propanoate (pH and temperature not specified in the publication) [Wang 2021b]; 0.0000063 mM for ethyl [[([2-chloro-5-[3-methyl-2,6-dioxo-4-(trifluoromethyl)-3,6-dihydropyrimidin-1(2H)-yl]phenyl]amino)methyl]sulfanyl]acetate (pH and temperature not specified in the publication) [Wang 2021b]; 0.0000064 mM for methyl [[([2,4-dichloro-5-[3-methyl-2,6-dioxo-4-(trifluoromethyl)-3,6-dihydropyrimidin-1(2H)-yl]phenyl]amino)methyl]sulfanyl]acetate (pH and temperature not specified in the publication) [Wang 2021b]; 0.0000085 mM for ethyl N-[2-[([2-chloro-4-fluoro-5-[3-methyl-2,6-dioxo-4-(trifluoromethyl)-3,6-dihydropyrimidin-1(2H)-yl]anilino]methyl)sulfanyl]propanoyl]glycinate (pH and temperature not specified in the publication) [Wang 2021b]
Ki in Nicotiana tabacum: 0.0000086 mM for 3-[4-chloro-2-fluoro-5-([[(5-methoxy-2-oxohexyl)sulfanyl]methyl]amino)phenyl]-1-methyl-6-(trifluoromethyl)pyrimidine-2,4(1H,3H)-dione (pH and temperature not specified in the publication) [Wang 2021b]; 0.00001 mM for saflufenacil (pH and temperature not specified in the publication) [Wang 2021b]; 0.0000103 mM for methyl [[([4-bromo-2-chloro-5-[3-methyl-2,6-dioxo-4-(trifluoromethyl)-3,6-dihydropyrimidin-1(2H)-yl]phenyl]amino)methyl]sulfanyl]acetate (pH and temperature not specified in the publication) [Wang 2021b]; 0.0000107 mM for ethyl [[([2,4-dichloro-5-[3-methyl-2,6-dioxo-4-(trifluoromethyl)-3,6-dihydropyrimidin-1(2H)-yl]phenyl]amino)methyl]sulfanyl]acetate (pH and temperature not specified in the publication) [Wang 2021b]; 0.000011 mM for ethyl 2-((((2-chloro-4-fluoro-5-(3-methyl-2,6-dioxo-4-(trifluoromethyl)-3,6-dihydropyrimidin-1(2H)-yl)phenyl)amino)methyl)thio)acetate (pH and temperature not specified in the publication) [Wang 2021b]; 0.000011 mM for [[([2-chloro-4-fluoro-5-[3-methyl-2,6-dioxo-4-(trifluoromethyl)-3,6-dihydropyrimidin-1(2H)-yl]phenyl]amino)methyl]sulfanyl]acetic acid (pH and temperature not specified in the publication) [Wang 2021b]; 0.0000117 mM for propyl [[([2,4-dichloro-5-[3-methyl-2,6-dioxo-4-(trifluoromethyl)-3,6-dihydropyrimidin-1(2H)-yl]phenyl]amino)methyl]sulfanyl]acetate (pH and temperature not specified in the publication) [Wang 2021b]; 0.0000135 mM for ethyl [[([4-bromo-2-chloro-5-[3-methyl-2,6-dioxo-4-(trifluoromethyl)-3,6-dihydropyrimidin-1(2H)-yl]phenyl]amino)methyl]sulfanyl]acetate (pH and temperature not specified in the publication) [Wang 2021b]; 0.0000145 mM for 2-[[([2-chloro-4-fluoro-5-[3-methyl-2,6-dioxo-4-(trifluoromethyl)-3,6-dihydropyrimidin-1(2H)-yl]phenyl]amino)methyl]sulfanyl]propanoic acid (pH and temperature not specified in the publication) [Wang 2021b]; 0.0000153 mM for ethyl N-[[([2-chloro-4-fluoro-5-[3-methyl-2,6-dioxo-4-(trifluoromethyl)-3,6-dihydropyrimidin-1(2H)-yl]anilino]methyl)sulfanyl]acetyl]glycinate (pH and temperature not specified in the publication) [Wang 2021b]; 0.0000155 mM for butyl [([2-chloro-4-fluoro-5-[3-methyl-2,6-dioxo-4-(trifluoromethyl)-3,6-dihydropyrimidin-1(2H)-yl]anilino]methyl)sulfanyl]acetate (pH and temperature not specified in the publication) [Wang 2021b]; 0.0000157 mM for 2-methoxy-2-oxoethyl [[([2-chloro-4-fluoro-5-[3-methyl-2,6-dioxo-4-(trifluoromethyl)-3,6-dihydropyrimidin-1(2H)-yl]phenyl]amino)methyl]sulfanyl]acetate (pH and temperature not specified in the publication) [Wang 2021b]
Ki in Nicotiana tabacum: 0.0000167 mM for 2-[[([2-chloro-4-fluoro-5-[3-methyl-2,6-dioxo-4-(trifluoromethyl)-3,6-dihydropyrimidin-1(2H)-yl]phenyl]amino)methyl]sulfanyl]-N-methylpropanamide (pH and temperature not specified in the publication) [Wang 2021b]; 0.0000174 mM for propyl [[([2-chloro-4-fluoro-5-[3-methyl-2,6-dioxo-4-(trifluoromethyl)-3,6-dihydropyrimidin-1(2H)-yl]phenyl]amino)methyl]sulfanyl]acetate (pH and temperature not specified in the publication) [Wang 2021b]; 0.0000174 mM for propyl [[([2-chloro-5-[3-methyl-2,6-dioxo-4-(trifluoromethyl)-3,6-dihydropyrimidin-1(2H)-yl]phenyl]amino)methyl]sulfanyl]acetate (pH and temperature not specified in the publication) [Wang 2021b]; 0.0000189 mM for butyl [([2,4-dichloro-5-[3-methyl-2,6-dioxo-4-(trifluoromethyl)-3,6-dihydropyrimidin-1(2H)-yl]anilino]methyl)sulfanyl]acetate (pH and temperature not specified in the publication) [Wang 2021b]; 0.00002 mM for methyl N-[2-[([2-chloro-4-fluoro-5-[3-methyl-2,6-dioxo-4-(trifluoromethyl)-3,6-dihydropyrimidin-1(2H)-yl]anilino]methyl)sulfanyl]propanoyl]-?-alaninate (pH and temperature not specified in the publication) [Wang 2021b]; 0.0000224 mM for propyl [[([4-bromo-2-chloro-5-[3-methyl-2,6-dioxo-4-(trifluoromethyl)-3,6-dihydropyrimidin-1(2H)-yl]phenyl]amino)methyl]sulfanyl]acetate (pH and temperature not specified in the publication) [Wang 2021b]; 0.0000226 mM for methyl 2-[[([2-chloro-4-fluoro-5-[3-methyl-2,6-dioxo-4-(trifluoromethyl)-3,6-dihydropyrimidin-1(2H)-yl]phenyl]amino)methyl]sulfanyl]propanoate (pH and temperature not specified in the publication) [Wang 2021b]; 0.0000234 mM for butyl [([4-bromo-2-chloro-5-[3-methyl-2,6-dioxo-4-(trifluoromethyl)-3,6-dihydropyrimidin-1(2H)-yl]anilino]methyl)sulfanyl]acetate (pH and temperature not specified in the publication) [Wang 2021b]; 0.0000262 mM for prop-2-yn-1-yl [([2-chloro-4-fluoro-5-[3-methyl-2,6-dioxo-4-(trifluoromethyl)-3,6-dihydropyrimidin-1(2H)-yl]anilino]methyl)sulfanyl]acetate (pH and temperature not specified in the publication) [Wang 2021b]; 0.0000269 mM for [[([4-bromo-2-chloro-5-[3-methyl-2,6-dioxo-4-(trifluoromethyl)-3,6-dihydropyrimidin-1(2H)-yl]phenyl]amino)methyl]sulfanyl]acetic acid (pH and temperature not specified in the publication) [Wang 2021b]; 0.0000271 mM for 2-[[([2-chloro-4-fluoro-5-[3-methyl-2,6-dioxo-4-(trifluoromethyl)-3,6-dihydropyrimidin-1(2H)-yl]phenyl]amino)methyl]sulfanyl]-N-methylacetamide (pH and temperature not specified in the publication) [Wang 2021b]; 0.0000286 mM for methyl [[([2-chloro-4-fluoro-5-[3-methyl-2,6-dioxo-4-(trifluoromethyl)-3,6-dihydropyrimidin-1(2H)-yl]phenyl]amino)methyl]sulfanyl]acetate (pH and temperature not specified in the publication) [Wang 2021b]
Ki in Nicotiana tabacum: 0.0000378 mM for prop-2-en-1-yl [[([2-chloro-4-fluoro-5-[3-methyl-2,6-dioxo-4-(trifluoromethyl)-3,6-dihydropyrimidin-1(2H)-yl]phenyl]amino)methyl]sulfanyl]acetate (pH and temperature not specified in the publication) [Wang 2021b]; 0.0000381 mM for [[([2,4-dichloro-5-[3-methyl-2,6-dioxo-4-(trifluoromethyl)-3,6-dihydropyrimidin-1(2H)-yl]phenyl]amino)methyl]sulfanyl]acetic acid (pH and temperature not specified in the publication) [Wang 2021b]; 0.0000412 mM for butyl [([2-chloro-5-[3-methyl-2,6-dioxo-4-(trifluoromethyl)-3,6-dihydropyrimidin-1(2H)-yl]anilino]methyl)sulfanyl]acetate (pH and temperature not specified in the publication) [Wang 2021b]; 0.0000469 mM for [[([2-chloro-5-[3-methyl-2,6-dioxo-4-(trifluoromethyl)-3,6-dihydropyrimidin-1(2H)-yl]phenyl]amino)methyl]sulfanyl]acetic acid (pH and temperature not specified in the publication) [Wang 2021b]; 0.0000478 mM for methyl [([[([2-chloro-4-fluoro-5-[3-methyl-2,6-dioxo-4-(trifluoromethyl)-3,6-dihydropyrimidin-1(2H)-yl]phenyl]amino)methyl]sulfanyl]acetyl)amino]acetate (pH and temperature not specified in the publication) [Wang 2021b]; 0.0000668 mM for 2-[[([2-chloro-4-fluoro-5-[3-methyl-2,6-dioxo-4-(trifluoromethyl)-3,6-dihydropyrimidin-1(2H)-yl]phenyl]amino)methyl]sulfanyl]-N-(prop-2-yn-1-yl)acetamide (pH and temperature not specified in the publication) [Wang 2021b]; 0.000067 mM for methyl N-[[([2-chloro-4-fluoro-5-[3-methyl-2,6-dioxo-4-(trifluoromethyl)-3,6-dihydropyrimidin-1(2H)-yl]anilino]methyl)sulfanyl]acetyl]-?-alaninate (pH and temperature not specified in the publication) [Wang 2021b]
IC50 in Nicotiana tabacum: 0.00001 mM for [[(E)-(1-[5-[2-chloro-4-(trifluoromethyl)phenoxy]-2-nitrophenyl]ethylidene)amino]oxy]acetic acid (pH 7.4, temperature not specified in the publication) [Yang 2013b]; 0.000012 mM for N2-(5-[[4-chloro-1-methyl-5-(trifluoromethyl)-1H-pyrazol-3-yl]oxy]-2-nitrophenyl)-N-methylnorleucinamide (pH 7.4, temperature not specified in the publication) [Yang 2013b]; 0.000014 mM for 2-[5-[2-chloro-4-(trifluoromethyl)phenoxy]-2-nitrophenoxy]furan (pH 7.4, temperature not specified in the publication) [Yang 2013b]; 0.000014 mM for methyl [[(E)-(1-[5-[2-chloro-4-(trifluoromethyl)phenoxy]-2-nitrophenyl]ethylidene)amino]oxy]acetate (pH 7.4, temperature not specified in the publication) [Yang 2013b]; 0.000015 mM for N2-(5-[[4-chloro-1-methyl-5-(trifluoromethyl)-1H-pyrazol-3-yl]oxy]-2-nitrophenyl)-N-methylleucinamide (pH 7.4, temperature not specified in the publication) [Yang 2013b]; 0.000019 mM for acifluorfen (pH 7.4, temperature not specified in the publication) [Yang 2013b]; 0.000022 mM for 2-chloro-4-[4-[chloro(difluoro)methyl]-3-[(prop-2-yn-1-yl)oxy]phenyl]furan-3-carboxamide (pH 7.4, temperature not specified in the publication) [Yang 2013b]; 0.000027 mM for N2-(5-[[4-chloro-1-methyl-5-(trifluoromethyl)-1H-pyrazol-3-yl]oxy]-2-nitrophenyl)-N-methylleucinamide (pH 7.4, temperature not specified in the publication) [Yang 2013b]; 0.000027 mM for N2-(5-[[4-chloro-1-methyl-5-(trifluoromethyl)-1H-pyrazol-3-yl]oxy]-2-nitrophenyl)-N-methylnorleucinamide (pH 7.4, temperature not specified in the publication) [Yang 2013b]; 0.000031 mM for fomesafen (pH 7.4, temperature not specified in the publication) [Yang 2013b]; 0.000032 mM for benzofluorfen (pH 7.4, temperature not specified in the publication) [Yang 2013b]; 0.000048 mM for methyl 5-[[2-chloro-4-(trifluoromethyl)phenyl]sulfanyl]-2-nitrobenzoate (pH 7.4, temperature not specified in the publication) [Yang 2013b]; 0.000053 mM for methyl 2-chloro-5-[2-chloro-4-(trifluoromethyl)phenoxy]benzoate (pH 7.4, temperature not specified in the publication) [Yang 2013b]; 0.000054 mM for oxyfluorfen (pH 7.4, temperature not specified in the publication) [Yang 2013b]; 0.000057 mM for ethyl 2-[5-[2-chloro-4-(trifluoromethyl)phenoxy]-2-nitrophenoxy]propanoate (pH 7.4, temperature not specified in the publication) [Yang 2013b]; 0.000061 mM for 2-chloro-4-[4-[chloro(difluoro)methyl]phenyl]furan-3-carboxamide (pH 7.4, temperature not specified in the publication) [Yang 2013b]; 0.000062 mM for lactofen (pH 7.4, temperature not specified in the publication) [Yang 2013b]
IC50 in Nicotiana tabacum: 0.00007 mM for acifluorfen (pH 7.4, temperature not specified in the publication) [Yang 2013b]; 0.00007 mM for nitrofluorfen (pH 7.4, temperature not specified in the publication) [Yang 2013b]; 0.000147 mM for fluorodifen (pH 7.4, temperature not specified in the publication) [Yang 2013b]; 0.000199 mM for ethyl N-(2-bromo-4-[4-[chloro(difluoro)methyl]phenyl]furan-3-carbonyl)alaninate (pH 7.4, temperature not specified in the publication) [Yang 2013b]; 0.000357 mM for ethyl N-(2-chloro-4-[4-[chloro(difluoro)methyl]phenyl]furan-3-carbonyl)alaninate (pH 7.4, temperature not specified in the publication) [Yang 2013b]; 0.000406 mM for nitrofen (pH 7.4, temperature not specified in the publication) [Yang 2013b]; 0.000599 mM for methyl 4-[4-[chloro(difluoro)methyl]phenyl]-2-(trifluoromethyl)furan-3-carboxylate (pH 7.4, temperature not specified in the publication) [Yang 2013b]; 0.00222 mM for methyl 5-[2-chloro-5-(trifluoromethyl)phenoxy]-2-nitrobenzoate (pH 7.4, temperature not specified in the publication) [Yang 2013b]; 0.00558 mM for 2-chloro-4-[4-[chloro(difluoro)methyl]phenyl]furan-3-carbonyl chloride (pH 7.4, temperature not specified in the publication) [Yang 2013b]; 0.01254 mM for methyl 5-[2-chloro-4-(trifluoromethyl)benzene-1-sulfinyl]-2-nitrobenzoate (pH 7.4, temperature not specified in the publication) [Yang 2013b]; 0.02279 mM for ethyl 2-[5-[2-chloro-4-(trifluoromethyl)phenoxy]-2-nitrophenoxy]propanoate (pH 7.4, temperature not specified in the publication) [Yang 2013b]; 0.02616 mM for 5-[2-chloro-5-(trifluoromethyl)phenoxy]-2-nitrobenzoic acid (pH 7.4, temperature not specified in the publication) [Yang 2013b]; 0.03963 mM for 1-nitro-4-phenoxybenzene (pH 7.4, temperature not specified in the publication) [Yang 2013b]; 0.0474 mM for methyl 5-[2-chloro-4-(trifluoromethyl)benzene-1-sulfonyl]-2-nitrobenzoate (pH 7.4, temperature not specified in the publication) [Yang 2013b]

References:
[Yang 2013a] Yang, Z.; Sheng-Gang, Y.; Yan-Ping, L.; Ying, T.; Ge-Fei, H.; Qiong-You, W.; Zhen, X.; Guang-Fu, Y. Design and synthesis of 1-(benzothiazol-5-yl)-1H-1,2,4-triazol-5-ones as protoporphyrinogen oxidase inhibitors (2013), Bioorg. Med. Chem., 21, 3245-3255.
[Yang 2013b] Yang, S.; Hao, G.; Dayan, F.; Tranel, P.; Yang, G. Insight into the structural requirements of protoporphyrinogen oxidase inhibitors molecular docking and CoMFA of diphenyl ether, isoxazole phenyl, and pyrazole phenyl ether (2013), Chin. J. Chem., 31, 1153-1158 .
[Zuo 2016] Zuo, Y.; Wu, Q.; Su, S.W.; Niu, C.W.; Xi, Z.; Yang, G.F. Synthesis, herbicidal activity, and QSAR of novel N-benzothiazolyl-pyrimidine-2,4-diones as protoporphyrinogen oxidase inhibitors (2016), J. Agric. Food Chem., 64, 552-562 .
[Liang 2021] Liang, L.; Yu, S.; Li, Q.; Wang, X.; Wang, D.; Xi, Z. Design, synthesis, and molecular simulation studies of N-phenyltetrahydroquinazolinones as protoporphyrinogen IX oxidase inhibitors (2021), Bioorg. Med. Chem., 39, 116165 .
[Zhang 2020] Zhang, R.B.; Yu, S.Y.; Liang, L.; Ismail, I.; Wang, D.W.; Li, Y.H.; Xu, H.; Wen, X.; Xi, Z. Design, synthesis, and molecular mechanism studies of N-phenylisoxazoline-thiadiazolo[3,4-a]pyridazine hybrids as protoporphyrinogen IX oxidase inhibitors (2020), J. Agric. Food Chem., 68, 13672-13684 .
[Wang 2021b] Wang, D.W.; Liang, L.; Xue, Z.Y.; Yu, S.Y.; Zhang, R.B.; Wang, X.; Xu, H.; Wen, X.; Xi, Z. Discovery of N-phenylaminomethylthioacetylpyrimidine-2,4-diones as protoporphyrinogen IX oxidase inhibitors through a reaction intermediate derivation approach (2021), J. Agric. Food Chem., 69, 4081-4092 .